epoxypseudoisoeugenol-2-methylbutanoate biosynthesis

Organisms with evidence: Pimpinella
Source: PlantCyc 17.0

Reactions in order:
1. 4-coumaryl alcohol + acetyl-CoA => coumaryl acetate + coenzyme A (EC 2.3.1.224; RXN-12954)
   no enzyme is linked to this step in the database
2. coumaryl acetate + NADPH => trans-anol + acetate + NADP+ (EC 1.1.1; RXN-11264)
   enzyme: T-anol/isoeugenol synthase [Pimpinella anisum], encoded by AIS1; evidence: PMID 18987218. Note: A cDNA clone was isolated from Pimpinella anisum. The cDNA was recombinantly expressed in E.coli, followed by purification and characterization. The cDNA encoded a gene named AIS1. This enzyme is a NADPH dependent enzyme that can catalyze the conversion of coumaryl acetate into anol. Transcripts of AIS1 gene accumulated at higher levels in mature leaves than in young leaves.
3. S-adenosyl-L-methionine + trans-anol => trans-anethole + H+ + S-adenosyl-L-homocysteine (EC 2.1.1.279; RXN-9312)
   enzyme: anol O-methyltransferase [Foeniculum vulgare], gene not recorded. Note: The cell free extracts of bitter fennel tissues contain O-methyltransferase activity which are able to methylate in vitro t-anol by using SAM as the methyl donor. This enzyme was purified and shown that different chemotypes having varying amounts of estragole and t-anethole were produced by speciifc enzymatic methylation of the substrates chavicol and t-anol respectively.
   enzyme: SAM: anol-O-methyltransferase [Pimpinella], gene not recorded; inhibited by S-adenosyl-L-homocysteine (competitive). Note: An enzyme was purified in vitro from leaf-differentiating callus culture of Pimpinella anisum, this enzyme was involved in the biosynthesis of epoxypseudoisoeugenol-2-methylbutanoate. trans-anol was the only substrate that this enzyme accepted indicating its specificity and obligatory metabolite between 4-coumaryl alcohol and trans-anethole is trans-anol.
   enzyme: SAM:t-anol/isoeugenol O-methyltransferase [Pimpinella anisum], encoded by AIMT1; evidence: PMID 18987218. Note: A cDNA clone was isolated from leaves from pimpinella anisum. The cDNA was recombinantly expressed in E.coli, followed by purification and characterization. The cDNA encoded a gene AIMT1. The enzyme catalyzes the conversion of t-enol or isoeugenol to t-anethole or methylisoeugenol by methylation of the para -OH group. The transcript is expressed at higher levels in mature leaves than younger leaves. AIMT1 bears 40% sequence identity with basil and clarkia phenylpropene O-methyltransferases
4. trans-anethole + dioxygen + NADPH + H+ => pseudoisoeugenol + H2O + NADP+ (EC 1.14.13; RXN-9334)
   no enzyme is linked to this step in the database
5. 2-methylbutanoate + pseudoisoeugenol => epoxypseudoisoeugenol-2-methylbutanoate (RXN-9335)
   no enzyme is linked to this step in the database

Genes (2): AIS1, AIMT1

Identifier: PWY-5882
Pathway class: Phenylpropanoid Derivative Biosynthesis

Summary:
The essential oils of Pimpinella anisum contain a rare phenylpropanoid; epoxypseudoisoeugenol-2-methylbutanoate. The pseudoisoeugenol is derived from a variation of the normal monolignol biosynthesis pathway as it involves a hydroxylation step at the para position relative to the side-chain.The essential oils have been characterized for their components imparting estrogenic activity particularly trans-anethole.
